Possible Homo sapiens genes, matched automatically to the figure's text: PGR, NKX2-5, HOXA9, MEF2D, CTNNB1, ESRRA, CREB1, HOXA10, STAT6, HEY1, ATF2, BTF3, ATF4, EGR2, REL, ABL1, ING4, STAT1, STAT3, EP300, ETV4, HOXA1, ATM, SREBF2, STAT2, JUN, BRCA1, NFKB1, KDM4B, CEBPA, KLF4, NANOG, EGR1, RELA, KLF2, YY1, MYB, XBP1, FOXF2, SPI1, ETS1, RFX5, RB1, EZH2, NUPR1, RFXANK, HMGA1, POU1F1, VDR, TRERF1, FOXP1, RFXAP, SP1, ETS2, HIF1A, USF2, RUNX3
Possible Mus musculus genes, matched automatically to the figure's text: Pgr, Nkx2-5, Hoxa9, Mef2d, Ctnnb1, Esrra, Creb1, Hoxa10, Pd, Stat6, Hey1, Atf2, Btf3, Atf4, Egr2, Rel, Abl1, Ing4, Stat1, Stat3, Ep300, Etv4, Hoxa1, Atm, Srebf2, Stat2, Jun, Brca1, Nfkb1, Kdm4b, Cebpa, Klf4, Nanog, Egr1, Rela, Klf2, Yy1, Myb, Xbp1, Foxf2, Spi1, Ets1, Rfx5, Rb1, Ezh2, Nupr1, Rfxank, Hmga1, Pou1f1, Vdr, Trerf1, Foxp1, Rfxap, Sp1, Ets2, Hif1a, Usf2, Runx3

Caption: The regulatory network of transcription factors in OA includes dark green quadrilateral module and light green rectangle module. OA, osteoarthritis.
Paper: STAT3 speeds up progression of osteoarthritis through NF-κB signaling pathway. Feida Wang, et al. Exp Ther Med. 2020 Jan;19(1):722-728. PMC6913305, F4
Pathway figure: Regulatory network of transcription factors in OA includes dark green quadrilateral module and light green rectangle module
